Reaction: 2-Aminobenzoyl-KIKAG-3-nitrotyrosine + H2O <-> 2-Aminobenzoyl-KIK + AG-3-nitrotyrosine (SABIO-RK)

Streptococcus pyogenes: streptopain (EC 3.4.22.10), speB (P0C0J0). Source: Substrate specificity of the streptococcal cysteine protease (PMID 11553627).
  H2O + 2-Aminobenzoyl-KIKAG-3-nitrotyrosine => 2-Aminobenzoyl-KIK + AG-3-nitrotyrosine
  values for wildtype, pH 7.0: kcat/Km(2-Aminobenzoyl-KIKAG-3-nitrotyrosine) 1.5e+05 M^-1 s^-1